Organism: Homo sapiens

Regulation collected from pathway and interaction resources:
1. Binding partners, no direction known: BEND7 [HuRI, IntAct; PMID 25416956, 32296183]; SDCBP [HuRI, IntAct; PMID 25416956, 32296183]; SDCBP2 [HuRI, IntAct; PMID 21516116, 25416956, 32296183]; STAT1 [HPRD, IntAct, SPIKE; PMID 16189514, 25416956]; STX11 [HuRI, IntAct; PMID 25416956, 32296183]; ZBTB8A [HuRI, IntAct; PMID 25416956, 32296183]

Intercellular roles and location: intracellular

Target: EIF1AD
Identifier: Q8N9N8
Protein name: Probable RNA-binding protein EIF1AD